Relations of Homo sapiens ZNF707 in Comparative Toxicogenomics Database, through Pathway Commons

ZNF707 is affected by 2,3,7,8-tetrachlorodibenzodioxine [PMID 29704546]; 2-palmitoylglycerol [PMID 37199045]; CH-223191 [PMID 29704546]; N(alpha)-methyl-L-tryptophan [PMID 31054353]; acrolein [PMID 32699268]; aflatoxin B1 [PMID 21641981]; alpha-pinene [PMID 32699268]; aristolochic acid A [PMID 33212167]; copper(II) oxide [PMID 22077320]; copper(II) sulfate [PMID 19549813]; menadione [PMID 20044591]; ozone [PMID 32699268]; urethane [PMID 28818685]; valproic acid [PMID 29154799]; volatile organic compound [PMID 32699268].